Pathway: D-tagatose 6-phosphate degradation
Organism: Staphylococcus aureus (strain Mu50 / ATCC 700699)

Class: Carbohydrate metabolism

Sub-pathway: D-glyceraldehyde 3-phosphate and glycerone phosphate from D-tagatose 6-phosphate
Step 1 of 2: Tagatose-6-phosphate kinase, gene lacC (SAV2193), UniProt P65698, EC 2.7.1.144
  D-tagatofuranose 6-phosphate + ATP = D-tagatofuranose 1,6-bisphosphate + ADP + H(+) [RHEA:12420]
  Evidence for the pathway: by sequence model
Step 2 of 2: Tagatose 1,6-diphosphate aldolase, gene lacD (SAV2192), UniProt P0A009, EC 4.1.2.40
  D-tagatofuranose 1,6-bisphosphate = D-glyceraldehyde 3-phosphate + dihydroxyacetone phosphate [RHEA:22948]
